IL1RN
Organism: Homo sapiens

Complexes listed under this subunit:
- IL1RN x2 [PDB; PDB:1ilt, PDB:2irt, PDB:1ilr]